Pathway figure: Sterols, Oxysterols, and Accessible Cholesterol: Signalling for Homeostasis, in Immunity and During Development
Paper: Sterols, Oxysterols, and Accessible Cholesterol: Signalling for Homeostasis, in Immunity and During Development. William J. Griffiths, et al. Front Physiol. 2021;12:723224. PMC8531217, F1
Automatic matches of the figure's words to Homo sapiens gene names (unchecked): HMGCR, SQLE, LSS
Automatic matches of the figure's words to Mus musculus gene names (unchecked): Hmgcr, Sqle, Lss, H2, oh

Caption: Simplified scheme of the cholesterol biosynthetic pathway. Key enzymes are in red, genes in parenthesis. The pathway post squalene can be found in detail in . The entire pathway including all steps and enzymes can be found in .
